Curated chemical-gene interactions, Comparative Toxicogenomics Database (part 1 of 3)
Organism: Rattus norvegicus

The compound results in increased expression of mRNA:
- Cyp1a2, Cyp2b1, Cyp3a23-3a1 (PMID 36549901)

Interactions in context:
- [azoxystrobin co-treated with the compound co-treated with Chlorpyrifos co-treated with Glyphosate co-treated with imidacloprid co-treated with Thiabendazole] results in increased methylation of 1700012B07RIKL gene (PMID 33854195)
- [azoxystrobin co-treated with the compound co-treated with Chlorpyrifos co-treated with Glyphosate co-treated with imidacloprid co-treated with Thiabendazole] results in increased methylation of ACOT2 gene (PMID 33854195)
- [azoxystrobin co-treated with the compound co-treated with Chlorpyrifos co-treated with Glyphosate co-treated with imidacloprid co-treated with Thiabendazole] results in decreased expression of ACOT4 mRNA (PMID 33854195)
- [azoxystrobin co-treated with the compound co-treated with Chlorpyrifos co-treated with Glyphosate co-treated with imidacloprid co-treated with Thiabendazole] results in decreased expression of ACY1 mRNA (PMID 33854195)
- [azoxystrobin co-treated with the compound co-treated with Chlorpyrifos co-treated with Glyphosate co-treated with imidacloprid co-treated with Thiabendazole] results in increased methylation of ADAM15 gene (PMID 33854195)
- [azoxystrobin co-treated with the compound co-treated with Chlorpyrifos co-treated with Glyphosate co-treated with imidacloprid co-treated with Thiabendazole] results in increased methylation of ADAMTSL3 gene (PMID 33854195)
- [azoxystrobin co-treated with the compound co-treated with Chlorpyrifos co-treated with Glyphosate co-treated with imidacloprid co-treated with Thiabendazole] results in increased expression of ADCY6 mRNA (PMID 33854195)
- [azoxystrobin co-treated with the compound co-treated with Chlorpyrifos co-treated with Glyphosate co-treated with imidacloprid co-treated with Thiabendazole] results in decreased expression of ADRM1 mRNA (PMID 33854195)
- [azoxystrobin co-treated with the compound co-treated with Chlorpyrifos co-treated with Glyphosate co-treated with imidacloprid co-treated with Thiabendazole] results in decreased expression of AFP mRNA (PMID 33854195)
- [azoxystrobin co-treated with the compound co-treated with Chlorpyrifos co-treated with Glyphosate co-treated with imidacloprid co-treated with Thiabendazole] results in decreased expression of AGT mRNA (PMID 33854195)
- [azoxystrobin co-treated with the compound co-treated with Chlorpyrifos co-treated with Glyphosate co-treated with imidacloprid co-treated with Thiabendazole] results in decreased methylation of AIG1 gene (PMID 33854195)
- [azoxystrobin co-treated with the compound co-treated with Chlorpyrifos co-treated with Glyphosate co-treated with imidacloprid co-treated with Thiabendazole] results in increased expression of AKAP8 mRNA (PMID 33854195)
- [azoxystrobin co-treated with the compound co-treated with Chlorpyrifos co-treated with Glyphosate co-treated with imidacloprid co-treated with Thiabendazole] results in increased expression of AKAP8L mRNA (PMID 33854195)
- [azoxystrobin co-treated with the compound co-treated with Chlorpyrifos co-treated with Glyphosate co-treated with imidacloprid co-treated with Thiabendazole] results in decreased expression of ALDH9A1 mRNA (PMID 33854195)
- [azoxystrobin co-treated with the compound co-treated with Chlorpyrifos co-treated with Glyphosate co-treated with imidacloprid co-treated with Thiabendazole] results in decreased expression of ALG2 mRNA (PMID 33854195)
- [azoxystrobin co-treated with the compound co-treated with Chlorpyrifos co-treated with Glyphosate co-treated with imidacloprid co-treated with Thiabendazole] results in decreased expression of ANGPTL4 mRNA (PMID 33854195)
- [azoxystrobin co-treated with the compound co-treated with Chlorpyrifos co-treated with Glyphosate co-treated with imidacloprid co-treated with Thiabendazole] results in increased expression of ANKS3 mRNA (PMID 33854195)
- [azoxystrobin co-treated with the compound co-treated with Chlorpyrifos co-treated with Glyphosate co-treated with imidacloprid co-treated with Thiabendazole] results in decreased expression of ANXA11 mRNA (PMID 33854195)
- [azoxystrobin co-treated with the compound co-treated with Chlorpyrifos co-treated with Glyphosate co-treated with imidacloprid co-treated with Thiabendazole] results in increased expression of APLF mRNA (PMID 33854195)
- [azoxystrobin co-treated with the compound co-treated with Chlorpyrifos co-treated with Glyphosate co-treated with imidacloprid co-treated with Thiabendazole] results in increased expression of APOF mRNA (PMID 33854195)
- [azoxystrobin co-treated with the compound co-treated with Chlorpyrifos co-treated with Glyphosate co-treated with imidacloprid co-treated with Thiabendazole] results in increased expression of ARF2 mRNA (PMID 33854195)
- [azoxystrobin co-treated with the compound co-treated with Chlorpyrifos co-treated with Glyphosate co-treated with imidacloprid co-treated with Thiabendazole] results in decreased methylation of ARPC1A gene (PMID 33854195)
- [azoxystrobin co-treated with the compound co-treated with Chlorpyrifos co-treated with Glyphosate co-treated with imidacloprid co-treated with Thiabendazole] results in increased expression of ASB7 mRNA (PMID 33854195)
- [azoxystrobin co-treated with the compound co-treated with Chlorpyrifos co-treated with Glyphosate co-treated with imidacloprid co-treated with Thiabendazole] results in decreased expression of ASS1 mRNA (PMID 33854195)
- [azoxystrobin co-treated with the compound co-treated with Chlorpyrifos co-treated with Glyphosate co-treated with imidacloprid co-treated with Thiabendazole] results in increased expression of ATOSA mRNA (PMID 33854195)
- [azoxystrobin co-treated with the compound co-treated with Chlorpyrifos co-treated with Glyphosate co-treated with imidacloprid co-treated with Thiabendazole] results in decreased expression of ATP5MC1 mRNA (PMID 33854195)
- [azoxystrobin co-treated with the compound co-treated with Chlorpyrifos co-treated with Glyphosate co-treated with imidacloprid co-treated with Thiabendazole] results in decreased expression of ATP6V0D1 mRNA (PMID 33854195)
- [azoxystrobin co-treated with the compound co-treated with Chlorpyrifos co-treated with Glyphosate co-treated with imidacloprid co-treated with Thiabendazole] results in decreased expression of BAG3 mRNA (PMID 33854195)
- [azoxystrobin co-treated with the compound co-treated with Chlorpyrifos co-treated with Glyphosate co-treated with imidacloprid co-treated with Thiabendazole] results in decreased expression of BANP mRNA (PMID 33854195)
- [azoxystrobin co-treated with the compound co-treated with Chlorpyrifos co-treated with Glyphosate co-treated with imidacloprid co-treated with Thiabendazole] results in increased expression of BCL9 mRNA (PMID 33854195)
- [azoxystrobin co-treated with the compound co-treated with Chlorpyrifos co-treated with Glyphosate co-treated with imidacloprid co-treated with Thiabendazole] results in decreased expression of BHMT mRNA (PMID 33854195)
- [azoxystrobin co-treated with the compound co-treated with Chlorpyrifos co-treated with Glyphosate co-treated with imidacloprid co-treated with Thiabendazole] results in decreased expression of C1QC mRNA (PMID 33854195)
- [azoxystrobin co-treated with the compound co-treated with Chlorpyrifos co-treated with Glyphosate co-treated with imidacloprid co-treated with Thiabendazole] results in increased expression of CAMK2G mRNA (PMID 33854195)
- [azoxystrobin co-treated with the compound co-treated with Chlorpyrifos co-treated with Glyphosate co-treated with imidacloprid co-treated with Thiabendazole] results in decreased expression of CAP1 mRNA (PMID 33854195)
- [azoxystrobin co-treated with the compound co-treated with Chlorpyrifos co-treated with Glyphosate co-treated with imidacloprid co-treated with Thiabendazole] results in increased expression of CAPS2 mRNA (PMID 33854195)
- [azoxystrobin co-treated with the compound co-treated with Chlorpyrifos co-treated with Glyphosate co-treated with imidacloprid co-treated with Thiabendazole] results in decreased expression of CBS mRNA (PMID 33854195)
- [azoxystrobin co-treated with the compound co-treated with Chlorpyrifos co-treated with Glyphosate co-treated with imidacloprid co-treated with Thiabendazole] results in increased expression of CCDC125 mRNA (PMID 33854195)
- [azoxystrobin co-treated with the compound co-treated with Chlorpyrifos co-treated with Glyphosate co-treated with imidacloprid co-treated with Thiabendazole] results in increased expression of CCNL1 mRNA (PMID 33854195)
- [azoxystrobin co-treated with the compound co-treated with Chlorpyrifos co-treated with Glyphosate co-treated with imidacloprid co-treated with Thiabendazole] results in decreased expression of CDKN1A mRNA (PMID 33854195)
- [azoxystrobin co-treated with the compound co-treated with Chlorpyrifos co-treated with Glyphosate co-treated with imidacloprid co-treated with Thiabendazole] results in decreased expression of CEBPD mRNA (PMID 33854195)
- [azoxystrobin co-treated with the compound co-treated with Chlorpyrifos co-treated with Glyphosate co-treated with imidacloprid co-treated with Thiabendazole] results in increased expression of CEP85 mRNA (PMID 33854195)
- [azoxystrobin co-treated with the compound co-treated with Chlorpyrifos co-treated with Glyphosate co-treated with imidacloprid co-treated with Thiabendazole] results in decreased expression of CERK mRNA (PMID 33854195)
- [azoxystrobin co-treated with the compound co-treated with Chlorpyrifos co-treated with Glyphosate co-treated with imidacloprid co-treated with Thiabendazole] results in decreased expression of CFB mRNA (PMID 33854195)
- [azoxystrobin co-treated with the compound co-treated with Chlorpyrifos co-treated with Glyphosate co-treated with imidacloprid co-treated with Thiabendazole] results in decreased expression of CFL1 mRNA (PMID 33854195)
- [azoxystrobin co-treated with the compound co-treated with Chlorpyrifos co-treated with Glyphosate co-treated with imidacloprid co-treated with Thiabendazole] results in decreased expression of CHCHD10 mRNA (PMID 33854195)
- [azoxystrobin co-treated with the compound co-treated with Chlorpyrifos co-treated with Glyphosate co-treated with imidacloprid co-treated with Thiabendazole] results in increased expression of CHEK2 mRNA (PMID 33854195)
- [azoxystrobin co-treated with the compound co-treated with Chlorpyrifos co-treated with Glyphosate co-treated with imidacloprid co-treated with Thiabendazole] results in increased expression of CIRBP mRNA (PMID 33854195)
- [azoxystrobin co-treated with the compound co-treated with Chlorpyrifos co-treated with Glyphosate co-treated with imidacloprid co-treated with Thiabendazole] results in increased expression of CLCF1 mRNA (PMID 33854195)
- [azoxystrobin co-treated with the compound co-treated with Chlorpyrifos co-treated with Glyphosate co-treated with imidacloprid co-treated with Thiabendazole] results in increased expression of CLEC2G mRNA (PMID 33854195)
- [azoxystrobin co-treated with the compound co-treated with Chlorpyrifos co-treated with Glyphosate co-treated with imidacloprid co-treated with Thiabendazole] results in decreased expression of CLU mRNA (PMID 33854195)
- [azoxystrobin co-treated with the compound co-treated with Chlorpyrifos co-treated with Glyphosate co-treated with imidacloprid co-treated with Thiabendazole] results in decreased expression of CNDP2 mRNA (PMID 33854195)
- [azoxystrobin co-treated with the compound co-treated with Chlorpyrifos co-treated with Glyphosate co-treated with imidacloprid co-treated with Thiabendazole] results in decreased expression of CPT2 mRNA (PMID 33854195)
- [azoxystrobin co-treated with the compound co-treated with Chlorpyrifos co-treated with Glyphosate co-treated with imidacloprid co-treated with Thiabendazole] results in decreased expression of CRY1 mRNA (PMID 33854195)
- [azoxystrobin co-treated with the compound co-treated with Chlorpyrifos co-treated with Glyphosate co-treated with imidacloprid co-treated with Thiabendazole] results in increased expression of CSPP1 mRNA (PMID 33854195)
- [azoxystrobin co-treated with the compound co-treated with Chlorpyrifos co-treated with Glyphosate co-treated with imidacloprid co-treated with Thiabendazole] results in increased expression of CSRNP1 mRNA (PMID 33854195)
- [azoxystrobin co-treated with the compound co-treated with Chlorpyrifos co-treated with Glyphosate co-treated with imidacloprid co-treated with Thiabendazole] results in decreased methylation of CTH gene (PMID 33854195)
- [azoxystrobin co-treated with the compound co-treated with Chlorpyrifos co-treated with Glyphosate co-treated with imidacloprid co-treated with Thiabendazole] results in increased expression of CTNNAL1 mRNA (PMID 33854195)
- [azoxystrobin co-treated with the compound co-treated with Chlorpyrifos co-treated with Glyphosate co-treated with imidacloprid co-treated with Thiabendazole] results in increased expression of CUX2 mRNA (PMID 33854195)
- [azoxystrobin co-treated with the compound co-treated with Chlorpyrifos co-treated with Glyphosate co-treated with imidacloprid co-treated with Thiabendazole] results in decreased expression of CYP2C22 mRNA (PMID 33854195)
- [azoxystrobin co-treated with the compound co-treated with Chlorpyrifos co-treated with Glyphosate co-treated with imidacloprid co-treated with Thiabendazole] results in decreased expression of CYP4A1 mRNA (PMID 33854195)
- [azoxystrobin co-treated with the compound co-treated with Chlorpyrifos co-treated with Glyphosate co-treated with imidacloprid co-treated with Thiabendazole] results in decreased expression of CYP4F1 mRNA (PMID 33854195)
- [azoxystrobin co-treated with the compound co-treated with Chlorpyrifos co-treated with Glyphosate co-treated with imidacloprid co-treated with Thiabendazole] results in increased expression of CYTIP mRNA (PMID 33854195)
- [azoxystrobin co-treated with the compound co-treated with Chlorpyrifos co-treated with Glyphosate co-treated with imidacloprid co-treated with Thiabendazole] results in increased expression of DBP mRNA (PMID 33854195)
- [azoxystrobin co-treated with the compound co-treated with Chlorpyrifos co-treated with Glyphosate co-treated with imidacloprid co-treated with Thiabendazole] results in increased expression of DCLRE1C mRNA (PMID 33854195)
- [azoxystrobin co-treated with the compound co-treated with Chlorpyrifos co-treated with Glyphosate co-treated with imidacloprid co-treated with Thiabendazole] results in increased expression of DDX20 mRNA (PMID 33854195)
- [azoxystrobin co-treated with the compound co-treated with Chlorpyrifos co-treated with Glyphosate co-treated with imidacloprid co-treated with Thiabendazole] results in increased expression of DDX5 mRNA (PMID 33854195)
- [azoxystrobin co-treated with the compound co-treated with Chlorpyrifos co-treated with Glyphosate co-treated with imidacloprid co-treated with Thiabendazole] results in increased expression of DFFB mRNA (PMID 33854195)
- [azoxystrobin co-treated with the compound co-treated with Chlorpyrifos co-treated with Glyphosate co-treated with imidacloprid co-treated with Thiabendazole] results in increased methylation of DLG2 gene (PMID 33854195)
- [azoxystrobin co-treated with the compound co-treated with Chlorpyrifos co-treated with Glyphosate co-treated with imidacloprid co-treated with Thiabendazole] results in increased expression of DLL1 mRNA (PMID 33854195)
- [azoxystrobin co-treated with the compound co-treated with Chlorpyrifos co-treated with Glyphosate co-treated with imidacloprid co-treated with Thiabendazole] results in increased methylation of DMRT3 gene (PMID 33854195)
- [azoxystrobin co-treated with the compound co-treated with Chlorpyrifos co-treated with Glyphosate co-treated with imidacloprid co-treated with Thiabendazole] results in decreased expression of DNAJB1 mRNA (PMID 33854195)
- [azoxystrobin co-treated with the compound co-treated with Chlorpyrifos co-treated with Glyphosate co-treated with imidacloprid co-treated with Thiabendazole] results in decreased expression of DNAJB9 mRNA (PMID 33854195)
- [azoxystrobin co-treated with the compound co-treated with Chlorpyrifos co-treated with Glyphosate co-treated with imidacloprid co-treated with Thiabendazole] results in decreased expression of DPP4 mRNA (PMID 33854195)
- [azoxystrobin co-treated with the compound co-treated with Chlorpyrifos co-treated with Glyphosate co-treated with imidacloprid co-treated with Thiabendazole] results in increased expression of DUSP1 mRNA (PMID 33854195)
- [azoxystrobin co-treated with the compound co-treated with Chlorpyrifos co-treated with Glyphosate co-treated with imidacloprid co-treated with Thiabendazole] results in increased methylation of DUSP5 gene (PMID 33854195)
- [azoxystrobin co-treated with the compound co-treated with Chlorpyrifos co-treated with Glyphosate co-treated with imidacloprid co-treated with Thiabendazole] results in increased expression of DUSP6 mRNA (PMID 33854195)
- [azoxystrobin co-treated with the compound co-treated with Chlorpyrifos co-treated with Glyphosate co-treated with imidacloprid co-treated with Thiabendazole] results in increased methylation of DZIP1L gene (PMID 33854195)
- [azoxystrobin co-treated with the compound co-treated with Chlorpyrifos co-treated with Glyphosate co-treated with imidacloprid co-treated with Thiabendazole] results in decreased expression of EMILIN1 mRNA (PMID 33854195)
- [azoxystrobin co-treated with the compound co-treated with Chlorpyrifos co-treated with Glyphosate co-treated with imidacloprid co-treated with Thiabendazole] results in decreased expression of ENPP3 mRNA (PMID 33854195)
- [azoxystrobin co-treated with the compound co-treated with Chlorpyrifos co-treated with Glyphosate co-treated with imidacloprid co-treated with Thiabendazole] results in decreased methylation of EPB41L3 gene (PMID 33854195)
- [azoxystrobin co-treated with the compound co-treated with Chlorpyrifos co-treated with Glyphosate co-treated with imidacloprid co-treated with Thiabendazole] results in increased expression of EPM2AIP1 mRNA (PMID 33854195)
- [azoxystrobin co-treated with the compound co-treated with Chlorpyrifos co-treated with Glyphosate co-treated with imidacloprid co-treated with Thiabendazole] results in increased expression of ERF mRNA (PMID 33854195)
- [azoxystrobin co-treated with the compound co-treated with Chlorpyrifos co-treated with Glyphosate co-treated with imidacloprid co-treated with Thiabendazole] results in decreased expression of ESD mRNA (PMID 33854195)
- [azoxystrobin co-treated with the compound co-treated with Chlorpyrifos co-treated with Glyphosate co-treated with imidacloprid co-treated with Thiabendazole] results in increased expression of FAM135A mRNA (PMID 33854195)
- [azoxystrobin co-treated with the compound co-treated with Chlorpyrifos co-treated with Glyphosate co-treated with imidacloprid co-treated with Thiabendazole] results in increased methylation of FAM177A1 gene (PMID 33854195)
- [azoxystrobin co-treated with the compound co-treated with Chlorpyrifos co-treated with Glyphosate co-treated with imidacloprid co-treated with Thiabendazole] results in increased expression of FAM204A mRNA (PMID 33854195)
- [azoxystrobin co-treated with the compound co-treated with Chlorpyrifos co-treated with Glyphosate co-treated with imidacloprid co-treated with Thiabendazole] results in increased methylation of FAM53A gene (PMID 33854195)
- [azoxystrobin co-treated with the compound co-treated with Chlorpyrifos co-treated with Glyphosate co-treated with imidacloprid co-treated with Thiabendazole] results in decreased expression of FICD mRNA (PMID 33854195)
- [azoxystrobin co-treated with the compound co-treated with Chlorpyrifos co-treated with Glyphosate co-treated with imidacloprid co-treated with Thiabendazole] results in decreased expression of FKBP4 mRNA (PMID 33854195)
- [azoxystrobin co-treated with the compound co-treated with Chlorpyrifos co-treated with Glyphosate co-treated with imidacloprid co-treated with Thiabendazole] results in decreased methylation of FKBP5 gene (PMID 33854195)
- [azoxystrobin co-treated with the compound co-treated with Chlorpyrifos co-treated with Glyphosate co-treated with imidacloprid co-treated with Thiabendazole] results in increased expression of FMN1 mRNA (PMID 33854195)
- [azoxystrobin co-treated with the compound co-treated with Chlorpyrifos co-treated with Glyphosate co-treated with imidacloprid co-treated with Thiabendazole] results in increased expression of FRMD4B mRNA (PMID 33854195)
- [azoxystrobin co-treated with the compound co-treated with Chlorpyrifos co-treated with Glyphosate co-treated with imidacloprid co-treated with Thiabendazole] results in increased expression of FZD6 mRNA (PMID 33854195)
- [azoxystrobin co-treated with the compound co-treated with Chlorpyrifos co-treated with Glyphosate co-treated with imidacloprid co-treated with Thiabendazole] results in increased expression of GADD45G mRNA (PMID 33854195)
- [azoxystrobin co-treated with the compound co-treated with Chlorpyrifos co-treated with Glyphosate co-treated with imidacloprid co-treated with Thiabendazole] results in decreased expression of GATD3A mRNA (PMID 33854195)
- [azoxystrobin co-treated with the compound co-treated with Chlorpyrifos co-treated with Glyphosate co-treated with imidacloprid co-treated with Thiabendazole] results in increased expression of GDF15 mRNA (PMID 33854195)
- [azoxystrobin co-treated with the compound co-treated with Chlorpyrifos co-treated with Glyphosate co-treated with imidacloprid co-treated with Thiabendazole] results in increased expression of GIN1 mRNA (PMID 33854195)
- [azoxystrobin co-treated with the compound co-treated with Chlorpyrifos co-treated with Glyphosate co-treated with imidacloprid co-treated with Thiabendazole] results in increased expression of GIT2 mRNA (PMID 33854195)
- [azoxystrobin co-treated with the compound co-treated with Chlorpyrifos co-treated with Glyphosate co-treated with imidacloprid co-treated with Thiabendazole] results in decreased expression of GLB1 mRNA (PMID 33854195)

Compound: 2-chloro-N-(4-chlorobiphenyl-2-yl)nicotinamide (MeSH C550088)
